EC 1.1.99.41: 3-hydroxy-1,2-didehydro-2,3-dihydrotabersonine reductase

Reaction catalysed:
- (3R)-3-hydroxy-16-methoxy-2,3-dihydrotabersonine + A = (3R)-1,2-didehydro-3-hydroxy-16-methoxy-2,3-dihydrotabersonine + AH2
- (3R)-3-hydroxy-2,3-dihydrotabersonine + A = (3R)-1,2-didehydro-3-hydroxy-2,3-dihydrotabersonine + AH2
Other names: T3R; tabersonine 3-reductase
Comments:
- This enzyme is involved in the biosynthesis of vindoline and vindorosine in the plant Catharanthus roseus (Madagascar periwinkle).
- In vivo, it functions in the direction of reduction.
- It has no activity with 3-epoxylated compounds, which can form spontaneously from its unstable substrates.
Class: Oxidoreductases (EC 1.-.-.-) > Acting on the CH-OH group of donors (EC 1.1.-.-) > With other acceptors (EC 1.1.99.-)
Rhea reactions: (3R)-3-hydroxy-16-methoxy-2,3-dihydrotabersonine + A = (3R)-1,2-didehydro-3-hydroxy-16-methoxy-2,3-dihydrotabersonine + AH2 (RHEA:52484); (3R)-3-hydroxy-2,3-dihydrotabersonine + A = (3R)-1,2-didehydro-3-hydroxy-2,3-dihydrotabersonine + AH2 (RHEA:55388)
Cofactors recorded on its proteins: Zn(2+) (1)
Pathways recorded on its proteins:
- Alkaloid biosynthesis; vindoline biosynthesis (1)

Swiss-Prot proteins (1 in 1 organisms):
- Catharanthus roseus (Madagascar periwinkle) (Vinca rosea): T3R (A0A161CAI1)
